Nervous System, Organic Arsenic Poisoning
Organism: Homo sapiens
Source: DisGeNet, disease

Members (61):
- AKAP9, AQP9, AS3MT, ATXN7, CCL20, CCL3L1, CCL4, CCRL2, CD44, CD83, CRP, CXCL2, CXCL3, ERCC1, ERCC3, ERCC4, GADD45B, GOLGA4, HSPA1B, ID2, IER3, IL1A, IL1B, IL1RN, INPP5A, KCNJ2, KRT10, MINPP1, MT1A, MTHFR, N4BP2L2, NDUFB8, NR4A2, PDE4B, PELI1, PFKFB3, PIAS1, PNP, PTX3, RFX3, RGS1, RUFY3, SFPQ, SKIL, SOD2, SOX18, SRP68, SSBP1, TAF1D, TNF
- TNFAIP6, TNIK, TP53, TRA2A, TRAPPC10, UBE2E1, USO1, USP13, ZFAND6, ZNF267, ZNF331